NSFL1C: innate immunity interactions
Curated in InnateDB. Organism: Homo sapiens.

IL7R interacts with NSFL1C (physical association). anti bait coimmunoprecipitation, CD4-positive helper T cell, PMID 20167604
NSFL1C physically interacts with UBC (physical interaction). protein array, PMID 19285159; pull down, PMID 19285159